Organism: Candida albicans SC5314
EC: 3.4.23.24
Specific function: Secreted aspartic peptidases (SAPs) are a group of ten acidic hydrolases considered as key virulence factors. These enzymes supply the fungus with nutrient amino acids as well as are able to degrade the selected host's proteins involved in the immune defense. Involved in triggering host polymorphonuclear neutrophils chemotaxis toward germ tubes. Moreover, acts toward human hemoglobin though limited proteolysis to generate a variety of antimicrobial hemocidins, enabling to compete with the other microorganisms of the same physiological niche using the microbicidal peptides generated from the host protein. Required for cell surface integrity and cell separation during budding.
Domains: Asp (PF00026)

## Associated metabolites
TRYPSINOGEN

## Gene Ontology
Biological process: modulation by symbiont of host cell-mediated immune response; proteolysis; pathogenesis; adhesion of symbiont to host; fungal-type cell wall organization
Cellular component: anchored to membrane; extracellular vesicle; fungal-type cell wall; anchored to plasma membrane; extracellular region; cell surface; integral to membrane
Molecular function: aspartic-type endopeptidase activity

## References
PMID 15123810, PMID 17419877, PMID 24025428, PMID 21622905, PMID 21646240, PMID 23927842, PMID 15820985, PMID 9802014, PMID 16269404, PMID 19805528

Protein: Candidapepsin-9 (gene SAP9, UniProt Q59SU1, HMDBP14608); also called ACP 9, Aspartate protease 9, Secreted aspartic protease 9